SMUG1 (single-strand-selective monofunctional uracil-DNA glycosylase 1)
Signalling relations curated in SPIKE. Organism: Homo sapiens.

Member of: DNA glycosylases (family)
Interacts with: RBPMS (IP) [PMID 16713569]; TRIP13 (IP) [PMID 16189514]